ADP-D-glucose (cpd16136) in ModelSEED biochemistry

BiGG adpglc

Formed in:
- ATP + Glucose-1-phosphate <=> ADP + ADP-D-glucose (rxn11054)
Consumed in:
- ADP-D-glucose + amylose(n-1) <=> ADP + Amylose (rxn11053)